Organism: Sphingopyxis alaskensis (strain DSM 13593 / LMG 18877 / RB2256) (Sphingomonas alaskensis)

Sub-pathway: malonyl-CoA from acetyl-CoA
Step 1 of 1: Acetyl-coenzyme A carboxylase carboxyl transferase subunit alpha, gene accA (Sala_1796), UniProt Q1GS64, EC 2.1.3.15
  N(6)-carboxybiotinyl-L-lysyl-[protein] + acetyl-CoA = N(6)-biotinyl-L-lysyl-[protein] + malonyl-CoA [RHEA:54728]
  Location: Cytoplasm
  Function: Component of the acetyl coenzyme A carboxylase (ACC) complex. First, biotin carboxylase catalyzes the carboxylation of biotin on its carrier protein (BCCP) and then the CO(2) group is transferred by the carboxyltransferase to acetyl-CoA to form malonyl-CoA.
  Evidence for the pathway: by sequence model

Pathway: malonyl-CoA biosynthesis (lipid metabolism) in Sphingopyxis alaskensis (strain DSM 13593 / LMG 18877 / RB2256) (Sphingomonas alaskensis).
